Members of one enzyme class:

- superoxide dismutase. 2 superoxide + 2 H(+) = H2O2 + O2
- superoxide reductase. reduced [rubredoxin] + superoxide + 2 H(+) = oxidized [rubredoxin] + H2O2

These make up enzyme class EC 1.15.1.-: Oxidoreductases > Acting on superoxide as acceptor > Acting on superoxide as acceptor.
